Reaction: 7alpha-hydroxycholesterol:NAD+ 3-oxidoreductase
KEGG reaction R04263

## Equation
7alpha-Hydroxycholesterol + NAD+ <=> 7alpha-Hydroxycholest-4-en-3-one + NADH + H+

## Compounds
- NAD+ (C00003, C21H28N7O14P2)
- NADH (C00004, C21H29N7O14P2)
- H+ (C00080, H)
- 7alpha-Hydroxycholesterol (C03594, C27H46O2)
- 7alpha-Hydroxycholest-4-en-3-one (C05455, C27H44O2)

## Substrate-product pairs
- NAD+ / NADH (RC00001)
- 7alpha-Hydroxycholesterol / 7alpha-Hydroxycholest-4-en-3-one (RC01111)

## Pathways
- Primary bile acid biosynthesis (map00120)
- Metabolic pathways (map01100)

## Modules
- Bile acid biosynthesis, cholesterol => cholate/chenodeoxycholate (M00104)

## Enzymes
- cholest-5-ene-3beta,7alpha-diol 3beta-dehydrogenase (EC 1.1.1.181)

## Orthologs
- cholest-5-ene-3beta,7alpha-diol 3beta-dehydrogenase (HSD3B7, K12408): human HSD3B7

## Comment
- NADP+ ( see R04264)

## Cross-references
- RHEA: 11899
